Organism: Homo sapiens
Modification: dephosphorylation

Substrates and sites (the sources may list a subunit or partner of the modifying enzyme):
- AKT1: Ser473 [DEPOD, SIGNOR; PMID 17386267, 19261608, 15808505]
- AKT2: Ser474 [DEPOD, SIGNOR; PMID 17386267, 19261608]
- AKT3: Ser472 [DEPOD, SIGNOR; PMID 17386267, 19261608]
- PRKCA: Ser657 [DEPOD, SIGNOR; PMID 18162466]
- PRKCB: Ser660 [DEPOD; PMID 18162466]; Ser661 [SIGNOR; PMID 18162466]
- RPS6KB1: Thr390 [SIGNOR; PMID 21986499]
- STK4: Thr387 [DEPOD, SIGNOR; PMID 20513427]

Enzyme: PHLPP2
Protein name: PH domain leucine-rich repeat-containing protein phosphatase 2